MNXR167646: reaction in the MetaNetX namespace

Reaction: (2E,19Z,22Z,25Z,28Z,31Z)-tetratriacontahexaenoyl-CoA (MNXM145981) + H2O (WATER) = (3R)-hydroxy-(19Z,22Z,25Z,28Z,31Z)-tetratriacontapentaenoyl-CoA (MNXM146005)
Mass and charge balanced.
Compounds:
- (2E,19Z,22Z,25Z,28Z,31Z)-tetratriacontahexaenoyl-CoA (MNXM145981; chebi:76476), C55H86N7O17P3S, charge -4, SMILES CC/C=C\C/C=C\C/C=C\C/C=C\C/C=C\CCCCCCCCCCCCCCC/C=C/C(=O)SCCNC(=O)CCNC(=O)[C@H](O)C(C)(C)COP(=O)([O-])OP(=O)([O-])OC[C@H]1O[C@@H](N2C=NC3=C2N=CN=C3N)[C@H](O)[C@@H]1OP(=O)([O-])[O-]
- H2O (WATER; mnx:WATER), H2O, charge 0, SMILES [H]O[H]
- (3R)-hydroxy-(19Z,22Z,25Z,28Z,31Z)-tetratriacontapentaenoyl-CoA (MNXM146005; chebi:76475), C55H88N7O18P3S, charge -4, SMILES CC/C=C\C/C=C\C/C=C\C/C=C\C/C=C\CCCCCCCCCCCCCCC[C@@H](O)CC(=O)SCCNC(=O)CCNC(=O)[C@H](O)C(C)(C)COP(=O)([O-])OP(=O)([O-])OC[C@H]1O[C@@H](N2C=NC3=C2N=CN=C3N)[C@H](O)[C@@H]1OP(=O)([O-])[O-]

The same reaction in each source database:
- Rhea 39535: (3R)-hydroxy-(19Z,22Z,25Z,28Z,31Z)-tetratriacontapentaenoyl-CoA = (2E,19Z,22Z,25Z,28Z,31Z)-tetratriacontahexaenoyl-CoA + H2O
